Equation: (+)-secoisolariciresinol + NADP(+) = (-)-lariciresinol + NADPH + H(+)
Left side:
- (+)-secoisolariciresinol: CHEBI:67247; formula C20H26O6, charge 0; SMILES COc1cc(C[C@H](CO)[C@@H](CO)Cc2ccc(O)c(OC)c2)ccc1O
- NADP(+) [NADP(3−)]: CHEBI:58349; formula C21H25N7O17P3, charge -3; SMILES NC(=O)c1ccc[n+]([C@@H]2O[C@H](COP(=O)([O-])OP(=O)([O-])OC[C@H]3O[C@@H](n4cnc5c(N)ncnc54)[C@H](OP(=O)([O-])[O-])[C@@H]3O)[C@@H](O)[C@H]2O)c1
Right side:
- (-)-lariciresinol [(−)-lariciresinol]: CHEBI:67244; formula C20H24O6, charge 0; SMILES COc1cc(C[C@@H]2CO[C@@H](c3ccc(O)c(OC)c3)[C@@H]2CO)ccc1O
- NADPH [NADPH(4−)]: CHEBI:57783; formula C21H26N7O17P3, charge -4; SMILES NC(=O)C1=CN([C@@H]2O[C@H](COP(=O)([O-])OP(=O)([O-])OC[C@H]3O[C@@H](n4cnc5c(N)ncnc54)[C@H](OP(=O)([O-])[O-])[C@@H]3O)[C@@H](O)[C@H]2O)C=CC1
- H(+) [hydron]: CHEBI:15378; formula H, charge 1; SMILES [H+]
Reaction SMILES (left to right): COC1=CC(C[C@H](CO)[C@@H](CO)CC2=CC=C(O)C(OC)=C2)=CC=C1O.NC(=O)C1=CC=C[N+]([C@@H]2O[C@H](COP(=O)([O-])OP(=O)([O-])OC[C@H]3O[C@@H](N4C=NC5=C4N=CN=C5N)[C@H](OP(=O)([O-])[O-])[C@@H]3O)[C@@H](O)[C@H]2O)=C1>>COC1=CC(C[C@@H]2CO[C@@H](C3=CC(OC)=C(O)C=C3)[C@@H]2CO)=CC=C1O.NC(=O)C1=CN([C@@H]2O[C@H](COP(=O)([O-])OP(=O)([O-])OC[C@H]3O[C@@H](N4C=NC5=C4N=CN=C5N)[C@H](OP(=O)([O-])[O-])[C@@H]3O)[C@@H](O)[C@H]2O)C=CC1.[H+]
Status: approved, chemically balanced.

Enzymes curated in Swiss-Prot (4 proteins, 3 organisms):
- Linum perenne (Perennial flax): PLR_Lp1 (A3R052; experimental; PMID:17257599)
- Linum usitatissimum (Flax) (Linum humile): PLR_Lu1 (Q4R0H9; experimental; PMID:15949826)
- Thuja plicata (Western red-cedar) (Giant arborvitae): (Q9LD00); PLR_Tp1 (Q9LD14; experimental; PMID:9872995)

Literature: PMID:17257599, PMID:9872995

Enzyme classification: EC 1.23.1.4, (-)-lariciresinol reductase
Gene Ontology function: GO:0010284 lariciresinol reductase activity
Cross-references: MetaCyc RXN-8684; KEGG R10228
Rhea entry RHEA:34431.
